Kcnq2, Kcnq3 mouse PMID:30382937
Organism: Mus musculus
Type: Gene Ontology causal activity model
Gene products: Kcnq2, Kcnq3

Activities:
1. activity of Kcnq2 [genetic interaction: PMID 30382937]
   occurs in: hippocampal CA1-3 neuron [PMID 30382937]
   is causally upstream of or within inhibitory chemical synaptic transmission [genetic interaction: PMID 30382937]
2. activity of Kcnq3 [genetic interaction: PMID 30382937]
   occurs in: hippocampal CA1-3 neuron [PMID 30382937]
   is causally upstream of or within inhibitory chemical synaptic transmission [genetic interaction: PMID 30382937]
3. activity of Kcnq2 [genetic interaction: PMID 30382937]
   occurs in: hippocampal CA1-3 neuron [PMID 30382937]
   is causally upstream of or within excitatory chemical synaptic transmission [genetic interaction: PMID 30382937]
4. activity of Kcnq3 [genetic interaction: PMID 30382937]
   occurs in: hippocampal CA1-3 neuron [PMID 30382937]
   is causally upstream of or within excitatory chemical synaptic transmission [genetic interaction: PMID 30382937]
5. activity of Kcnq2 [genetic interaction: PMID 30382937]
   occurs in: interneuron [PMID 30382937]
   is causally upstream of or within action potential initiation [genetic interaction: PMID 30382937]
6. activity of Kcnq3 [genetic interaction: PMID 30382937]
   occurs in: interneuron [PMID 30382937]
   is causally upstream of or within action potential initiation [genetic interaction: PMID 30382937]
7. activity of Kcnq2 [genetic interaction: PMID 30382937]
   occurs in: interneuron [PMID 30382937]
   is causally upstream of or within neuron remodeling [genetic interaction: PMID 30382937]
8. activity of Kcnq3 [genetic interaction: PMID 30382937]
   occurs in: interneuron [PMID 30382937]
   is causally upstream of or within neuron remodeling [genetic interaction: PMID 30382937]
9. activity of Kcnq2 [mutant phenotype: PMID 30382937]
   is causally upstream of or within brain development [mutant phenotype: PMID 30382937]